# LtbR regulon

Organism: Mycobacterium flavescens PYR-GCK
Source: RegPrecise 3
Regulator type: Transcription factor
Regulation mode: repressor
Size: 3 genes in 2 operons
Method: comparative genomics reconstruction; positions are relative to the first gene's start codon

Regulated operons:
Operon ltbR
  Sites: TTTCTCACATTCTGGGAAG at -32 (score 4.9); AGTATCTCCTTGTGAGACA at -11 (score 4.9)
  ltbR (Mflv_4228): Leucine and tryptophan biosynthesis transcriptional regulator LtbR, IclR family
Operon leuC-leuD
  Sites: TGTCTCACAAGGAGATACT at -46 (score 4.9); CTTCCCAGAATGTGAGAAA at -25 (score 4.9)
  leuC (Mflv_4227): 3-isopropylmalate dehydratase large subunit (EC 4.2.1.33)
  leuD (Mflv_4226): 3-isopropylmalate dehydratase small subunit (EC 4.2.1.33)

Biological process: Leucine biosynthesis
Regulator family: IclR
Regulator locus tag: Mflv_4228
Regulog: LtbR - Mycobacteriaceae
